# hsa-miR-497-3p

Organism: Homo sapiens
Source: DIANA-TarBase

Experimentally supported targets (71):
ADCYAP1 AEN AMPD3 ASPH ATP2A2 ATP4A BHLHE40 BRPF3 C6orf132 CDC42BPA CHD9 CHL1 CLDN1 CLTC CMAS COA3 CTTN DDX24 DDX3X DNAJC10 EIF4G3 ENAH ERRFI1 FAM107B FAM120A
FBXO3 GADD45G GID8 GLUL GTF3C1 HECA HIPK3 HS2ST1 INHBA KLF13 KLF4 LNPK LPGAT1 LRBA MAN1A2 MAST3 MLLT6 PAN3 PDIA3 PPP4R2 PRRC2C PTMA PTPMT1 RBM4 RPGR
RPS23 RTN4 SDE2 SERP1 SOCS3 SPAG9 SSBP2 STAU1 TALDO1 TCF25 TERF2 TMEM167A TMEM43 TRIR TTPAL TXLNA TXNDC9 UGCG USP9X YWHAZ ZDHHC17
